A human gene variant entry

## Variations
- mutations; OmimVar: 156225

## Networks
- Cytoskeleton in muscle cells (nt06539)
- Integrin signaling (nt06548)

## Diseases
- Limb-girdle muscular dystrophy (H00593)
- Merosin-deficient congenital muscular dystrophy (H01958)

This variant is LAMA2 mutation.
KEGG variant 3908v1, Homo sapiens
Type: Loss of function
Gene: LAMA2  laminin subunit alpha-2 isoform a precursor

## References
- Tezak Z et al. Clinical and molecular study in congenital muscular dystrophy with partial laminin alpha 2 (LAMA2) deficiency. Hum Mutat 21:103-11 (2003) doi:10.1002/humu.10157
- Prandini P et al. LAMA2 loss-of-function mutation in a girl with a mild congenital muscular dystrophy. Neurology 63:1118-21 (2004) doi:10.1212/01.wnl.0000138498.66940.7f
